Some of the signaling pathways regulated by integrin A6B4 in colorectal cancer cells
Integrin α6β4 in Colorectal Cancer: Expression, Regulation, Functional Alterations and Use as a Biomarker. Jean-François Beaulieu. Cancers (Basel). 2020 Jan;12(1):41. PMC7016599, F2

Some of the signaling pathways regulated by integrin α6β4 in colorectal cancer cells. First is the cooperation between receptor tyrosine kinases (RTK), which via Src family of kinases (SFK) trigger phosphorylation of the cytoplasmic domain of β4 to activate the ERK and PI3K signaling pathways, which in turn regulate various cellular functions such as migration, proliferation and survival by the modulation of specific transcription factors (TFs) and activation of the Rho-GTPases. Second are the regulatory effects of the α6 subunit on cell proliferation where α6A promotes the Wnt/β-catenin pathway and the expression of downstream effectors such as MYC while α6B appears to inhibit MYC activity by a possible interaction with the protein bridging integrator 1 (Bin1). MYC appears also as one key regulator of integrin expression since both ITGB4 and ITGA6 have MYC-responsive elements in their promoters as for ESPR1 that encodes a splicing factor that regulate ITGA6A expression. Adapted from [,,,].

Possible Homo sapiens genes, matched automatically to the figure's text: BIN1, APC, GSK3B, CTNNB1, MYC, ITGB4, MAX
